# probable glutathione S-transferase (PA2821)

Organism: Pseudomonas aeruginosa PAO1
Location: Cytoplasmic
Specific function: protein binding

## Gene Ontology
Function: protein binding